Ortholog: cytochrome bd ubiquinol oxidase subunit II
KEGG ortholog K00426
Symbol: cydB
EC: 7.1.1.7

[Reactions catalysed]
- 2 Ubiquinol + Oxygen + 4 H+ <=> 2 Ubiquinone + 2 H2O + 4 H+ (R11325)

[Pathways]
- Oxidative phosphorylation (map00190)
- Metabolic pathways (map01100)
- Two-component system (map02020)

[Modules]
- Cytochrome bd ubiquinol oxidase (M00153)

[Functional classification]
- Enzymes > 7. Translocases > 7.1  Catalysing the translocation of protons > 7.1.1  Linked to oxidoreductase reactions > 7.1.1.7  quinol oxidase (electrogenic, proton-motive force generating)

[Genes in model organisms]
- Escherichia coli K-12 MG1655: cydB, appB
- Bacillus subtilis subsp. subtilis 168: ythB, cydB
- Mycobacterium tuberculosis H37Rv: cydB
- Pseudomonas aeruginosa PAO1: cioB
- Synechocystis sp. PCC 6803: cydB

[Cross-references]
- COG: COG1294
- TC: 3.D.4.3

[References]
- Green GN et al. The nucleotide sequence of the cyd locus encoding the two subunits of the cytochrome d terminal oxidase complex of Escherichia coli. J Biol Chem 263:13138-43 (1988) PMID:2843510
